Organism: Homo sapiens
Source: UbiBrowser, known E3 ligase substrates

Substrates (5):
- CAMK1 (calcium/calmodulin dependent protein kinase I): PMID 22199232
- CAMKK2 (calcium/calmodulin dependent protein kinase kinase 2): PMID 23707388
- ALDH3A1 (aldehyde dehydrogenase 3 family member A1): PMID 26124079
- XRCC5 (X-ray repair cross complementing 5): PMID 24658274
- CDKN1C (cyclin dependent kinase inhibitor 1C): PMID 22199232

E3 family: F-box
E3 ubiquitin ligase: FBXL12 (F-box and leucine rich repeat protein 12)
